One subsystem of OptFlux repository model AraGEM, a genome-scale metabolic model of Arabidopsis thaliana: 4 reactions and 12 genes.

1. 2,3-biphosphoglycerate-independent phosphoglycerate mutase family protein / phosphoglyceromutase family protein, EC 4.1.1.82
   3-Phosphonopyruvate -> Phosphonoacetaldehyde + CO2_c  (cytosol)

2. protein arginine N-methyltransferase family protein, EC 2.1.1.-
   Methylcobalamin + Phosphonoacetaldehyde -> 2-Hydroxypropylphosphonate + Vitamin B12  (cytosol)
   Genes: AT1G50000 or PRMT1A or DIM1A or AT3G13180 or PRMT6 or AT3G27180 or PRMT7 or PRMT11 or AT5G57300 or DIM1B

3. ethanolamine-phosphate cytidylyltransferase, putative / phosphorylethanolamine transferase, putative / CTP:phosphoethanolamine cytidylyltransferase, putative, EC 2.7.7.14
   CTP_c + (2-Aminoethyl)phosphonate -> Pyrophosphate_c + CMP-2-aminoethylphosphonate  (cytosol)
   Genes: PECT1

4. aminoalcoholphosphotransferase (AAPT1), EC 2.7.8.1
   CMP-2-aminoethylphosphonate + Diacylglycerol -> CMP + Diacylglyceryl-2-aminoethylphosphonate  (cytosol)
   Genes: AAPT1

Subsystem: Aminophosphonate metabolism